Pathway figure: Lactate shuttle hypothesis illustrates a metabolic relationship between hypoxic and normoxic tumor cells
Paper: Lactate Metabolism and Signaling in Tuberculosis and Cancer: A Comparative Review. Dilara Kiran, et al. Front Cell Infect Microbiol. 2021;11:624607. PMC7952876, Figure 2
Automatic matches of the figure's words to Homo sapiens gene names (unchecked): LDHA, LDHB

Caption: The lactate shuttle hypothesis illustrates a metabolic relationship between hypoxic and normoxic tumor cells. As glucose and oxygen diffuse out of tumor vascular supply, a gradient develops, with normoxic regions developing closer to the periphery and hypoxic regions developing within the lesion core. Hypoxic cells import glucose and rely on the glycolytic metabolic pathway to generate pyruvate. Pyruvate is converted to lactate by lactate dehydrogenase A (LDHA), and then exported in large quantities by monocarboxylate transporter 4 (MCT4). This lactate is imported by normoxic cells via monocarboxylate transporter 1 (MCT1). These normoxic cells preserve glucose that is needed for hypoxic cell metabolism and instead convert lactate back into pyruvate via lactate dehydrogenase B (LDHB). This lactate-derived pyruvate can then be used as fuel for the TCA cycle, oxidative phosphorylation, and mitochondrial respiration. Image produced using BioRender.com.
